Causal activity model. Organism: Danio rerio.

1. single-stranded RNA binding, enabled by nanos3 [direct assay: PMID 20948543]

Gene products: nanos3

Model: enabled by nanos3 Drer